# SUGIO_CPR_UP

Organism: Arabidopsis thaliana
Source: PlantGSEA

Up-regulated by CPR (Table S1 PubmedID:19244141)

Genes (56):
- AGO2 (Argonaute family protein)
- AT-HSFB2B (winged-helix DNA-binding transcription factor family protein)
- AT1G01940 (Cyclophilin-like peptidyl-prolyl cis-trans isomerase family protein)
- AT1G11100 (SNF2 domain-containing protein / helicase domain-containing protein / zinc finger protein-like protein)
- AT1G14200 (RING/U-box superfamily protein)
- AT1G26800 (RING/U-box superfamily protein)
- AT1G53540 (HSP20-like chaperones superfamily protein)
- AT1G54050 (HSP20-like chaperones superfamily protein)
- AT1G55530 (RING/U-box superfamily protein)
- AT1G66080 (hikeshi-like protein)
- AT1G71000 (Chaperone DnaJ-domain superfamily protein)
- AT2G20560 (DNAJ heat shock family protein)
- AT2G29500 (HSP20-like chaperones superfamily protein)
- AT2G46780 (RNA-binding (RRM/RBD/RNP motifs) family protein)
- AT3G14200 (Chaperone DnaJ-domain superfamily protein)
- AT3G55580 (Regulator of chromosome condensation (RCC1) family protein)
- AT4G28480 (DNAJ heat shock family protein)
- AT5G04840 (bZIP protein)
- AT5G12110 (elongation factor 1-beta 1)
- AT5G18340 (ARM repeat superfamily protein)
- AT5G37670 (HSP20-like chaperones superfamily protein)
- AT5G48570 (FKBP-type peptidyl-prolyl cis-trans isomerase family protein)
- AT5G51440 (HSP20-like chaperones superfamily protein)
- AT5G55970 (RING/U-box superfamily protein)
- AT5G66070 (RING/U-box superfamily protein)
- ATAF1 (NAC (No Apical Meristem) domain transcriptional regulator superfamily protein)
- Cpn60beta2 (TCP-1/cpn60 chaperonin family protein)
- DREB19 (Integrase-type DNA-binding superfamily protein)
- DREB2A (DRE-binding protein 2A)
- EPR1 (Homeodomain-like superfamily protein)
- FBS1 (F-box family protein)
- GATA3 (GATA transcription factor 3)
- GTE2 (global transcription factor group E2)
- Hop3 (stress-inducible protein)
- HSF4 (heat shock factor 4)
- HSFA2 (heat shock transcription factor A2)
- HSFA7A (heat shock transcription factor A7A)
- HSFB2A (heat shock transcription factor B2A)
- HSP101 (heat shock protein 101)
- HSP17.4 (heat shock protein 17.4)
- HSP17.6A (heat shock protein 17.6A)
- HSP17.6II (17.6 kDa class II heat shock protein)
- HSP23.6-MITO (mitochondrion-localized small heat shock protein 23.6)
- HSP70 (heat shock protein 70)
- Hsp70-2 (Heat shock protein 70 (Hsp 70) family protein)
- HSP70T-2 (heat-shock protein 70T-2)
- HSP90.1 (heat shock-like protein)
- MBF1C (multiprotein bridging factor 1C)
- PDX1.2 (pyridoxine biosynthesis 1.2)
- PUB29 (plant U-box 29)
- SCL33 (SC35-like splicing factor 33)
- SK18 (E3 ubiquitin ligase SCF complex subunit SKP1/ASK1 family protein)
- SR30 (SERINE-ARGININE PROTEIN 30)
- SR45a (RNA-binding (RRM/RBD/RNP motifs) family protein)
- TAF7 (TBP-associated factor 7)
- VIM1 (Zinc finger (C3HC4-type RING finger) family protein)

Collection: Literature
